Purinergic P2Y6 receptor (UniProt Q6QHU8, BMDBP01847)

Organism: Bos taurus
Type: enzyme
General function: Involved in UDP-activated nucleotide receptor activity

Associated metabolites:
Chlorine